EC 2.4.1.14: sucrose-phosphate synthase (BRENDA) (part 2 of 4)

Protein in Zea mays: maize [Kerr 1987]; studied in [Walker 1989, Huber 1991, Bruneau 1991, Worrell 1991, Lunn 1997, Pattanayak 1999, Baxter 2003, Im 2004, Lutfiyya 2007, Qiu 2007, Kaur 2019]; SPS (P31927) (gene SPS1) [Seger 2015]; SPS (P31927) [Gebril 2015]
Natural substrates and products in Zea mays: UDP-alpha-D-glucose + D-fructose 6-phosphate -> UDP + sucrose 6-phosphate (catalyzes the penultimate step of sucrose synthesis) [Kerr 1987, Walker 1989, Huber 1991, Bruneau 1991, Worrell 1991, Lunn 1997, Pattanayak 1999]; UDP-alpha-D-glucose + D-fructose 6-phosphate -> UDP + sucrose 6-phosphate (involved in regulation of carbon partitioning in leaves) [Worrell 1991]; UDP-alpha-D-glucose + D-fructose 6-phosphate -> UDP + sucrose 6-phosphate (overexpression of maize sucrose-phosphate synthase gene in Nicotiana tabacum increases the sucrose synthesis and carbon assimilation, particularly in older leaves, accelerates the whole plant development and increases the abundance of flowers without substantial changes in the overall shoot biomass) [Baxter 2003]; UDP-glucose + D-fructose 6-phosphate -> UDP + sucrose 6F-phosphate [Seger 2015, Gebril 2015]; UDP-alpha-D-glucose + D-fructose 6-phosphate -> UDP + sucrose 6-phosphate [Kaur 2019]
Substrates and products in Zea mays: UDP-alpha-D-glucose + D-fructose 6-phosphate -> UDP + sucrose 6-phosphate [Kerr 1987, Walker 1989, Huber 1991, Bruneau 1991, Worrell 1991, Lunn 1997, Baxter 2003, Im 2004]; UDP-alpha-D-glucose + D-fructose 6-phosphate <=> UDP + sucrose 6-phosphate [Pattanayak 1999]
Metals and ions in Zea mays: Mg2+ (stabilizing) [Kerr 1987]; Mg2+ (required) [Seger 2015]
Activators (+) in Zea mays: glucose-6-phosphate (two enzyme species differ in their degree of activation) [Kerr 1987]; light [Huber 1991]; glucose-6-phosphate [Pattanayak 1999]
Inhibitors (-) in Zea mays: phosphate [Huber 1991]; phosphate (conformational change suggested) [Pattanayak 1999]
Specific activity in Zea mays: 25 µmol/min/mg (purified enzyme) [Bruneau 1991]
Function in Zea mays: metabolism (the enzyme plays a key role in carbon metabolism by catalyzing the synthesis of sucrose) [Seger 2015]
Source tissue in Zea mays: leaf [Kerr 1987, Walker 1989, Huber 1991, Pattanayak 1999, Gebril 2015, Kaur 2019]; leaf (activity almost exclusively located in mesophyll) [Lunn 1997]; embryo (although the level of SPS mRNA and protein is lower in embryos than in leaf, enzymatic activity is higher) [Im 2004]; endosperm (the level of SPS transcript is 10fold lower in endosperm than in leaf but the level of SPS protein is comparable and the activity is 2fold higher) [Im 2004]; kernel [Im 2004]; leaf (although the level of SPS mRNA and protein is lower in embryos than in leaf, enzymatic activity is higher) [Im 2004]; leaf (SPS is very low in emerged etiolated leaves and increases in deetiolation) [Qiu 2007]; flower [Gebril 2015]; stem [Gebril 2015]
Variants in Zea mays: production of transgenic tobacco plants with a cytosolic soybean glutamine synthetase (GS1) gene and a sucrose phosphate synthase (SPS) gene from maize, both driven by the CaMV35S promoter. The SPS enzyme activity in the SPS and SPS/GS1 co-transformants are the same under both nitrogen regimens, low and high nitrogen. The GS1/SPS transformants show a phenotype similar to the SPS transformants, phenotype overview [Seger 2015]
Molecular weight in Zea mays: 138000 Da (SDS-PAGE) [Bruneau 1991]; 270000 Da (gel filtration after Mono Q affinity column) [Bruneau 1991]; 480000 Da (gel filtration after ultrafiltration) [Bruneau 1991]; 118500 Da (calculated from DNA sequence) [Worrell 1991]; 138000 Da (SDS-PAGE, full length polypeptide, several bands with lower molecular weight detected) [Worrell 1991]
pH optimum in Zea mays: 7.5 (assay at) [Seger 2015]
Temperature optimum in Zea mays: 30 °C (assay at) [Seger 2015]
Thermal stability in Zea mays: 25 °C (inactivates highly activated enzyme) [Huber 1991]; 95 °C (purified enzyme, 10 min, inactivation) [Seger 2015]
Stability in Zea mays: Mg2+ stabilizes activity [Kerr 1987]
Cloning in Zea mays: expressed in tomato and Escherichia coli, both reveal active enzyme, reduced amount of starch in leaves of transformed tomato [Worrell 1991]; expressed in tomato [Pattanayak 1999]; overexpression of maize sucrose-phosphate synthase gene in Nicotiana tabacum increases the sucrose synthesis and carbon assimilation, particularly in older leaves, accelerates the whole plant development and increases the abundance of flowers without substantial changes in the overall shoot biomass [Baxter 2003]; gene SPS1, recombinant expression driven by the CaMV35S promoter in leaves of Nicotiana tabacum via Agrobacterium tumefaciens strain GV3101 transfection method, coexpression with soybean glutamine synthetase [Seger 2015]; gene SPS-1 or SPSA, overexpression in Medicago sativa driven by the constitutive CaMV35S promoter via Agrobacterium tumefaciens strain GV3101 transfection. Overexpression and increased activity of the enzyme in alfalfa is accompanied by early flowering, increased plant growth and an increase in elemental N and protein content when grown under N2-fixing conditions [Gebril 2015]; expressed in Medicago sativa [Kaur 2019]
Purification in Zea mays: two forms of the enzyme identified [Kerr 1987]; recombinant enzyme partially from Nicotiana tabacum leaves [Seger 2015]
Names used in Zea mays: two forms of enzyme identified, that differ in regulatory properties and stability [Kerr 1987]; SPS [Baxter 2003, Im 2004, Lutfiyya 2007, Seger 2015, Gebril 2015]; SPS1 (isoform) [Kaur 2019]; sucrose phosphate synthase [Kaur 2019]

Protein in Ipomoea batatas: sweet potato, decreasing activity during root development [Murata 1972]; studied in [Chen 2001, Lutfiyya 2007]; Tainong 57 [Lee 2003]
Natural substrates and products in Ipomoea batatas: UDP-alpha-D-glucose + D-fructose 6-phosphate -> UDP + sucrose 6-phosphate (catalyzes the penultimate step of sucrose synthesis) [Murata 1972, Chen 2001]; UDP-alpha-D-glucose + D-fructose 6-phosphate -> UDP + sucrose 6-phosphate (gene expression is minimal without illumination) [Lee 2003]
Substrates and products in Ipomoea batatas: ADP-glucose can not replace UDP-glucose [Murata 1972]; UDP-alpha-D-glucose + D-fructose 6-phosphate -> UDP + sucrose 6-phosphate [Murata 1972, Chen 2001, Lee 2003]
Metals and ions in Ipomoea batatas: Mg2+ (stimulates enzyme activity) [Murata 1972, Chen 2001]; Mn2+ (stimulates enzyme activity) [Murata 1972]
Activators (+) in Ipomoea batatas: Mg2+ (stimulates enzyme activity) [Murata 1972, Chen 2001]; Mn2+ (stimulates enzyme activity) [Murata 1972]; D-glucose [Chen 2001]; D-glucose-1-phosphate [Chen 2001]; glucosamine [Chen 2001]; lactose [Chen 2001]; maltose [Chen 2001]; no activation with glucose-6-phosphate [Chen 2001]
Inhibitors (-) in Ipomoea batatas: UDP (competitive with UDP-glucose) [Murata 1972]; ADP [Chen 2001]; ATP [Chen 2001]; delta-gluconolactone [Chen 2001]; Hg2+ [Chen 2001]; no phosphate inhibition [Chen 2001]; p-chloromercuribenzoate [Chen 2001]; UTP [Chen 2001]
KM in Ipomoea batatas: 5.4 mM for UDP-glucose [Murata 1972]; 5.3 mM for D-fructose 6-phosphate [Chen 2001]; 31.3 mM for UDP-glucose [Chen 2001]
Source tissue in Ipomoea batatas: root (very low activity) [Murata 1972]; root [Chen 2001]; callus (maximal activity of SPS in illumination grown calli appears on the 14th day after the culture is transferred into a new medium. Very low activity in dark grown cells) [Lee 2003]
Subunits in Ipomoea batatas: tetramer (4 * 1300000-140000, native and SDS-PAGE) [Chen 2001]
Molecular weight in Ipomoea batatas: 130000-140000 Da (SDS-PAGE) [Chen 2001]; 540000 Da (native PAGE) [Chen 2001]
pH optimum in Ipomoea batatas: 6 (broad optimum) [Murata 1972]; 7.5 [Chen 2001, Lee 2003]
pH range in Ipomoea batatas: 4.5-9 (very low activity at pH 4.5) [Murata 1972]
Temperature optimum in Ipomoea batatas: 37 °C [Lee 2003]
Temperature range in Ipomoea batatas: 25-55 °C (25°C: about 70% of maximal activity, 55°C: about 45% of maximal activity) [Lee 2003]
pH stability in Ipomoea batatas: 5.5-9 (15 min, approximately 80% of the activity can be maintained in the range) [Lee 2003]
Purification in Ipomoea batatas: partial [Murata 1972]
Names used in Ipomoea batatas: SPS [Lee 2003, Lutfiyya 2007]

Protein in Saccharum officinarum: studied in [Lutfiyya 2007, Grof 2007, Sawitri 2018, Anur 2020]; high sucrose accumulating cultivars CoS96268 and CoS95255, and late maturing, low sucrose accumulating cultivars CoS97264, CoSe92423 [Verma 2011]; SoSPS1 (P93782) (gene SoSPS1) [Sawitri 2016]
Natural substrates and products in Saccharum officinarum: UDP-alpha-D-glucose + D-fructose 6-phosphate -> UDP + sucrose 6-phosphate [Verma 2011, Sawitri 2018, Anur 2020]; UDP-glucose + D-fructose 6-phosphate -> UDP + sucrose 6F-phosphate [Sawitri 2016]
Metals and ions in Saccharum officinarum: Mg2+ (required) [Verma 2011, Sawitri 2016]; Mg2+ (10 mM used in assay conditions) [Anur 2020]
Activators (+) in Saccharum officinarum: glucose 6-phosphate (allosteric activation of the wild-type enzyme, N-terminally truncated enzymes are not activated) [Sawitri 2016]
KM in Saccharum officinarum: allosteric regulation by glucose 6-phosphate [Sawitri 2016]
Function in Saccharum officinarum: metabolism (sucrose phosphate synthase and sucrose synthase, EC 2.4.1.13, are key enzymes in the synthesis and breakdown of sucrose in sugarcane) [Verma 2011]; the N-terminal region of sugarcane sucrose phosphate synthase is not essential for the catalytic reaction itself, but is crucial for the allosteric regulation by glucose 6-phosphate and may function like a suppressor domain for the enzyme activity [Sawitri 2016]; physiological function (enzyme overexpression has both direct and indirect effects on sugar concentration and soluble acid invertase activity in sugarcane. In addition, enzyme overexpression results in a significant increase in plant height and stalk number in some transgenic lines compared to those in non-transgenic control) [Anur 2020]
Expression in Saccharum officinarum: down-regulated (SPS activity is positively correlated with sucrose and negatively correlated with hexose sugars) [Verma 2011]; up-regulated (sucrose induces the enzyme, high sugar cultivars show increased transcript expression and enzyme activity of SPS compared to low sugar cultivars at all developmental stages. SPS activity is positively correlated with sucrose and negatively correlated with hexose sugars) [Verma 2011]
Source tissue in Saccharum officinarum: internode (activity of SPS is significantly higher in the upper internodes of high commercial cane sugar clones as compared with low commercial cane sugar clones in both populations, suggesting that this enzyme may have a key role in establishing metabolic and developmental processes necessary for high sugar accumulation during stem growth and maturation) [Grof 2007]; internode (SPS activity and transcript expression is higher in mature internodes compared with immature internodes in all the studied cultivars) [Verma 2011]; leaf [Verma 2011, Sawitri 2016, Anur 2020]; high sugar cultivars showed increased transcript expression and enzyme activity of SPS compared to low sugar cultivars at all developmental stages [Verma 2011]; stem [Verma 2011]
Variants in Saccharum officinarum: construction of N-terminally truncated enzymeslacking up to 171 amino acid residues in the 20 kDa N-terminal region, the mutants cannot be activated [Sawitri 2016]; D498A (the mutant shows strongly decreased activity compared to the wild type enzyme) [Sawitri 2018]; P497A (the mutant shows slightly increased activity compared to the wild type enzyme) [Sawitri 2018]; R496A (the mutation leads to loss of enzyme activity) [Sawitri 2018]; S495A (the mutant shows about 2fold increased activity compared to the wild type enzyme) [Sawitri 2018]; V570A (the mutation leads to loss of enzyme activity) [Sawitri 2018]
Subunits in Saccharum officinarum: two forms of recombinant enzyme, form A of 100 kDa and form B of 120 kDa, in Escherichia coli. Form B might be enzymatically more active than form A [Sawitri 2016]; x * 120000, SDS-PAGE [Sawitri 2018, Anur 2020]
pH optimum in Saccharum officinarum: 7.4 (assay at) [Verma 2011]; 7.5 (assay at) [Sawitri 2016]
Temperature optimum in Saccharum officinarum: 37 °C (assay at) [Verma 2011]; 25-27 °C (assay at) [Sawitri 2016]
Cloning in Saccharum officinarum: gene SPSII, semiquantitative PCR expression analysis [Verma 2011]; gene SoSPS1, recombinant expression of N-terminaly His6-tagged wild-type enzyme and truncated mutant enzymes lacking up to 171 residues of the N-terminal region in Escherichia coli strain BL21(DE3), recombinant expression of only the full-length wild-type enzyme with a His8-myc-His8 tag, a TEV cleavage site, and EGFP fusion in Spodoptera frugiperda Sf9 cells, the latter via baculovirus transfection [Sawitri 2016]; expressed in Escherichia coli BL21(DE3) cells [Sawitri 2018]
Purification in Saccharum officinarum: recombinant N-terminally His6-tagged enzyme from Escherichia coli strain BL21(DE3) and His8-myc-His8 tagged EGFP-enzyme from insect Sf9 cells by anion exchange and nickel affinity chromatography, followed by gel filtration. Purification of the full-length enzyme without His-tag by ion exchange and hydrophobic interaction chromatography, and gel filtration [Sawitri 2016]; DE52 anion exchange cellulose chromatography and His tag affinity column chromatography [Sawitri 2018]
Application in Saccharum officinarum: analysis (sucrose-phosphate synthase is a biochemical marker of high sucrose accumulation in sugarcane) [Grof 2007]
Names used in Saccharum officinarum: SPS [Lutfiyya 2007, Verma 2011, Sawitri 2016]; SPS1 [Sawitri 2018, Anur 2020]; sucrose phosphate synthase [Sawitri 2018, Anur 2020]

Protein in Oryza sativa: rice [Salerno 1998]; studied in [Pattanayak 1999, Pagnussat 2000, Lutfiyya 2007, Hashida 2016]; SPS1 (A2WYE9) (gene SPS) [Jiang 2009]
Natural substrates and products in Oryza sativa: UDP-alpha-D-glucose + D-fructose 6-phosphate -> UDP + sucrose 6-phosphate (catalyzes the penultimate step of sucrose synthesis) [Salerno 1998, Pattanayak 1999, Pagnussat 2000]; UDP-alpha-D-glucose + D-fructose 6-phosphate -> UDP + sucrose 6-phosphate [Hashida 2016]
Substrates and products in Oryza sativa: UDP-alpha-D-glucose + D-fructose 6-phosphate -> UDP + sucrose 6-phosphate [Salerno 1998, Pagnussat 2000]; UDP-alpha-D-glucose + D-fructose 6-phosphate <=> UDP + sucrose 6-phosphate [Pattanayak 1999]
Metals and ions in Oryza sativa: Mg2+ (stimulates enzyme activity) [Salerno 1998]
Activators (+) in Oryza sativa: glucose-6-phosphate (only SPS-II is activated, SPS-I not affected) [Salerno 1998]; Mg2+ (stimulates enzyme activity) [Salerno 1998]; glucose-6-phosphate (SPS-I and SPS-II) [Pagnussat 2000]
Inhibitors (-) in Oryza sativa: phosphate (only SPS-II is inhibited, SPS-I not affected) [Salerno 1998]; phosphate [Pattanayak 1999]; phosphate (SPS-I shows high sensitivity towards phosphate, whereas SPS-II is only slightly sensitive) [Pagnussat 2000]
KM in Oryza sativa: 3.5 mM for D-fructose 6-phosphate (SPS-I) [Pagnussat 2000]; 3.6 mM for UDP-glucose (SPS-I) [Pagnussat 2000]; 4.1 mM for D-fructose 6-phosphate (SPS-II) [Pagnussat 2000]; 4.2 mM for UDP-glucose (SPS-II) [Pagnussat 2000]
Specific activity in Oryza sativa: 2.9 µmol/min/mg (purified enzyme) [Salerno 1998]
Function in Oryza sativa: malfunction (knockdown and knockout mutants of isoform SPS1 show a 29-46% reduction in enzyme activity in the leaves, but the carbohydrate content in the leaves and plant growth are not significantly different from those of wild type plants. In a double knockout mutant of SPS1 and SPS11, an 84% reduction in leaf enzyme activity results in higher starch accumulation in the leaves than in the wild type leaves. However, the double knockout mutant plants grow normally) [Hashida 2016]
Source tissue in Oryza sativa: leaf [Salerno 1998, Pattanayak 1999, Pagnussat 2000, Hashida 2016]; no activity in roots [Salerno 1998]; seed (germinated) [Pagnussat 2000]
Subunits in Oryza sativa: tetramer (4 * 116000, gel filtration, SDS-PAGE) [Salerno 1998]
Molecular weight in Oryza sativa: 116000 Da (SDS-PAGE, minor 88000 Da band detected, different molecular weight for the two forms of enzyme postulated) [Salerno 1998]; 420000 Da (gel filtration) [Salerno 1998]; 116000 Da (SDS-PAGE, minor 88000 Da band detected, that is suggested to be a degradation product) [Pagnussat 2000]
Stability in Oryza sativa: SPS-I loses more activity during purification than SPS-II [Salerno 1998, Pagnussat 2000]
Cloning in Oryza sativa: gene SPS, qualitative and quantitative realtime PCR analysis, overview [Jiang 2009]
Purification in Oryza sativa: partial, two forms of the enzyme identified, SPS-I loses more activity during purification than SPS-II [Salerno 1998, Pagnussat 2000]
Application in Oryza sativa: agriculture (sucrose phosphate synthase gene SPS is a suitable endogenous reference gene for genetically modified rice detection, method development and validation of the SPS gene as an endogenous reference gene and its optimized qualitative and quantitative PCR systems, overview) [Jiang 2009]; diagnostics (sucrose phosphate synthase gene SPS is a suitable endogenous reference gene for genetically modified rice detection, method development and validation of the SPS gene as an endogenous reference gene and its optimized qualitative and quantitative PCR systems, overview) [Jiang 2009]
Names used in Oryza sativa: two forms of enzyme identified, that differ in regulatory properties [Salerno 1998, Pagnussat 2000]; SPS-I not affected by phosphate or glucose-6-phosphate [Salerno 1998]; SPS-I shows high sensitivity towards phosphate, whereas SPS-II is only little sensitive, SPS-II is present in non-photosynthetic cells [Pattanayak 1999]; SPS [Lutfiyya 2007, Jiang 2009]; sucrose phosphate synthase [Jiang 2009, Hashida 2016]; SPS1 [Hashida 2016]; SPS11 [Hashida 2016]

Protein in Medicago sativa: studied in [Lutfiyya 2007]; Q9AXK3 (cv. Mesa, plants inoculated with Sinorhizobium meliloti, three different isoforms of SPS belonging to two dfferent SPS gene families, SPSA and SPSB, in Medicago sativa) [Aleman 2010]; Q9AXK3 (cv. Regen SY) [Gebril 2015]; A8WE63, Q9AXK3 [Padhi 2019]
Natural substrates and products in Medicago sativa: UDP-glucose + D-fructose 6-phosphate -> UDP + sucrose 6F-phosphate (isozyme show differences in allosteric regulation) [Aleman 2010]; UDP-glucose + D-fructose 6-phosphate -> UDP + sucrose 6F-phosphate [Gebril 2015]; UDP-alpha-D-glucose + D-fructose 6-phosphate -> UDP + sucrose 6-phosphate [Padhi 2019]
Substrates and products in Medicago sativa: UDP-glucose + D-fructose 6-phosphate -> UDP + sucrose 6F-phosphate (optimal substrate concentrations are 10 mM for D-fructose 6-phosphate and 12 mM for UDP-glucose) [Aleman 2010]
Metals and ions in Medicago sativa: Mg2+ [Aleman 2010]
Activators (+) in Medicago sativa: D-glucose 6-phosphate (157-165% activation, the activation effect is reduced in plants infected with an N-fixation deficient Sinorhizobium meliloti strain) [Aleman 2010]
Inhibitors (-) in Medicago sativa: phosphate (86.3% inhibition of the nodule isozyme at 5 mM, 15.7% and 25.9% inhibition of the leaf enzyme at 2 mM and 5 mM, respectively. The inhibitory effect is increased in plants infected with an N-fixation deficient Sinorhizobium meliloti strain) [Aleman 2010]
Specific activity in Medicago sativa: 0.0316 µmol/min/mg (wild-type leaf isozyme from plants infected with an N-fixation deficient Sinorhizobium meliloti strain) [Aleman 2010]; 0.0322 µmol/min/mg (wild-type leaf isozyme from plants infected with a wild-type Sinorhizobium meliloti strain) [Aleman 2010]; 0.0767 µmol/min/mg (wild-type nodule isozyme from plants infected with an N-fixation deficient Sinorhizobium meliloti strain) [Aleman 2010]; 0.0861 µmol/min/mg (wild-type nodule isozyme from plants infected with a wild-type Sinorhizobium meliloti strain) [Aleman 2010]
Function in Medicago sativa: metabolism (SPS catalyzes the first step in the synthesis of sucrose in photosynthetic tissue) [Aleman 2010]; malfunction (overexpression and increased activity of the enzyme in alfalfa is accompanied by early flowering, increased plant growth and an increase in elemental N and protein content when grown under N2-fixing conditions) [Gebril 2015]; physiological function (isoform SPSA participates in a regulatory cycle in which sucrose is simultaneously degraded and re-synthesized. This function contributes to plant growth in rhizobia nodulated alfalfa plants) [Padhi 2019]; physiological function (isoform SPSB is responsible for the synthesis of sucrose in the photosynthetic cells. This function contributes to plant growth in rhizobia nodulated alfalfa plants) [Padhi 2019]
Source tissue in Medicago sativa: leaf (high expression level of SPSB, leaves of plants inoculated with Sinorhizobium meliloti) [Aleman 2010]; root nodule (high expression level of SPSA, nodules of plants inoculated with Sinorhizobium meliloti) [Aleman 2010]; flower [Gebril 2015]; leaf [Gebril 2015, Padhi 2019]; root nodule [Gebril 2015]; stem [Gebril 2015]; plant vessel (isoform SPSA is expressed in the vasculature of all organs) [Padhi 2019]; root nodule (isoform SPSA is expressed in the N2-fixing zone in the nodules) [Padhi 2019]
Variants in Medicago sativa: overexpression of the enzyme from Zea mays in Medicago sativa, gene SPS-1 or SPSA expression is driven by the constitutive CaMV35S promoter. Overexpression and increased activity of the enzyme in alfalfa is accompanied by early flowering, increased plant growth and an increase in elemental N and protein content when grown under N2-fixing conditions, phenotype, overview [Gebril 2015]
pH optimum in Medicago sativa: 7.2 (assay at) [Aleman 2010]
Cloning in Medicago sativa: SPSA and SPSB, DNA and amino acid sequence determination and analysis [Aleman 2010]
Purification in Medicago sativa: native isozymes partially by anion exchange chromatography [Aleman 2010]
Names used in Medicago sativa: SPS [Lutfiyya 2007, Aleman 2010, Gebril 2015]; three dfferent isoforms of SPS belonging to two dfferent SPS gene families, SPSA and SPSB in Medicago sativa [Aleman 2010]; sucrose phosphate synthase [Aleman 2010]; SPSA (isoform) [Padhi 2019]; SpsB (isoform) [Padhi 2019]; sucrose phosphate synthase A [Padhi 2019]; sucrose phosphate synthase B [Padhi 2019]

Protein in Prosopis juliflora: studied in [Sinha 1997a, Sinha 1997b]
Natural substrates and products in Prosopis juliflora: UDP-alpha-D-glucose + D-fructose 6-phosphate -> UDP + sucrose 6-phosphate (catalyzes the penultimate step of sucrose synthesis) [Sinha 1997a, Sinha 1997b]; UDP-alpha-D-glucose + D-fructose 6-phosphate -> UDP + sucrose 6-phosphate (involved in regulation of carbon partitioning in leaves) [Sinha 1997b]
Substrates and products in Prosopis juliflora: UDP-alpha-D-glucose + D-fructose 6-phosphate -> UDP + sucrose 6-phosphate (ordered bi-bi mechanism) [Sinha 1997a]; UDP-alpha-D-glucose + D-fructose 6-phosphate -> UDP + sucrose 6-phosphate [Sinha 1997b]
Metals and ions in Prosopis juliflora: Mg2+ (stimulates enzyme activity) [Sinha 1997a]; Mn2+ (stimulates enzyme activity) [Sinha 1997a]
Activators (+) in Prosopis juliflora: glucose-6-phosphate [Sinha 1997a]; Mg2+ (stimulates enzyme activity) [Sinha 1997a]; Mn2+ (stimulates enzyme activity) [Sinha 1997a]; light (induces covalent modification as well as de novo synthesis) [Sinha 1997b]
Inhibitors (-) in Prosopis juliflora: ADP (no inhibition) [Sinha 1997a]; ATP (reversible by addition of Mg2+) [Sinha 1997a]; CTP (reversible by addition of Mg2+) [Sinha 1997a]; fluoride (strong inhibition) [Sinha 1997a]; GTP (reversible by addition of Mg2+) [Sinha 1997a]; ITP (reversible by addition of Mg2+) [Sinha 1997a]; p-chloromercuribenzoate (activity can be restored by addition of DTT or 2-mercaptoethanol) [Sinha 1997a]; phosphate (competitive with UDP-glucose) [Sinha 1997a]; sulfate [Sinha 1997a]; UDP (competitive with UDP-glucose) [Sinha 1997a]; cycloheximide (reduces Vmax to one third of control when supplied to intact leaves, no effect on light activation) [Sinha 1997b]
KM in Prosopis juliflora: 2 mM for D-fructose 6-phosphate (Km is not effected by addition of 20 mM glucose 6-phosphate or 15 mM phosphate) [Sinha 1997a]; 4.6 mM for UDP-glucose (in presence of 20 mM glucose 6-phosphate) [Sinha 1997a]; 20 mM for UDP-glucose [Sinha 1997a]; 77 mM for UDP-glucose (in presence of 15 mM phosphate) [Sinha 1997a]
Specific activity in Prosopis juliflora: 28 µmol/min/mg (purified enzyme, specific activity in crude extract is extremely low compared to spinach) [Sinha 1997a]
Source tissue in Prosopis juliflora: leaf [Sinha 1997a]
Molecular weight in Prosopis juliflora: 443000 Da (gel filtration) [Sinha 1997a]
pH optimum in Prosopis juliflora: 7.5 [Sinha 1997a]
Temperature optimum in Prosopis juliflora: 25 °C [Sinha 1997a]
Purification in Prosopis juliflora: partial, at least 3 additional proteins could not be removed [Sinha 1997a]

References:
[Murata 1972] Murata, T. Sucrose phosphate synthetase from various plant origins (1972), Agric. Biol. Chem., 36, 1877-1884.
[Kerr 1987] Kerr, P.S.; Kalt-Torres, W.; Huber, S.C. Resolution of two forms of sucrose-phosphate synthase from maize, soybean and spinach leafs (1987), Planta, 170, 515-519.
[Walker 1989] Walker, J.L.; Huber, S.C. Purification and preliminary characterization of sucrose-phosphate synthase using monoclonal antibodies (1989), Plant Physiol., 89, 518-524.
[Huber 1991] Huber, J.L.; Hite, D.R.C.; Outlaw, W.H.; Huber, S.C. Inactivation of highly activated spinach leaf sucrose-phosphate synthase by dephosphorylation (1991), Plant Physiol., 95, 291-297.
[Bruneau 1991] Bruneau, J.M.; Worrell, A.C.; Cambou, B.; Lando, D.; Voelker, T.A. Sucrose phosphate synthase, a key enzyme for sucrose biosynthesis in plants (1991), Plant Physiol., 96, 473-478.
[Worrell 1991] Worrell, A.C.; Bruneau, J.M.; Summerfelt, K.; Boersig, M.; Voelker, T.A. Expression of a maize sucrose phosphate synthase in tomato alters leaf carbohydrate partitioning (1991), Plant Cell, 3, 1121-1130.
[Sinha 1997a] Sinha, A.K.; Pathre, U.; Sane, P.V. Purification and characterization of sucrose-phosphate synthase from Prosopis juliflora (1997), Phytochemistry, 46, 441-447.
[Sinha 1997b] Sinha, A.K.; Shirke, P.A.; Pathre, U.; Sane, P.V. Sucrose-phosphate synthase in tree species: light/dark regulation involves a component of protein turnover in Prosopis juliflora (SW DC) (1997), Biochem. Mol. Biol. Int., 43, 421-431.
[Lunn 1997] Lunn, J.E.; Furbank, R.T. Localisation of sucrose-phosphate synthase and starch in leaves of C4 plants (1997), Planta, 202, 106-111.
[Salerno 1998] Salerno, G.L.; Pagnussat, G.C.; Pontis, H.G. Studies on sucrose-phosphate synthase from rice leaves (1998), Cell. Mol. Biol., 44, 407-416.
[Pattanayak 1999] Pattanayak, D. Higher plant sucrose-phosphate synthase: structure, function and regulation (1999), Indian J. Exp. Biol., 37, 523-529.
[Pagnussat 2000] Pagnussat, G.C.; Curatti, L.; Salerno, G.L. Rice sucrose-phosphate synthase: identification of an isoform specific for heterotrophic tissues with distinct metabolite regulation from the mature leaf enzyme (2000), Physiol. Plant., 108, 337-344.
[Chen 2001] Chen, W.L.; Huang, D.J.; Liu, P.H.; Wang, H.L.; Su, J.C.; Lee, P.D. Purification and characterization of sucrose phosphate synthase from sweet potato tuberous roots (2001), Bot. Bull. Acad. Sin., 42, 123-129.
[Lee 2003] Lee, M.H.; Yang, C.C.; Wang, H.L.; Lee, P.D. Regulation of sucrose phosphate synthase of the sweet potato callus is related to illumination and osmotic stress (2003), Bot. Bull. Acad. Sin., 44, 257-265.
[Baxter 2003] Baxter, C.J.; Foyer, C.H.; Turner, J.; Rolfe, S.A.; Quick, W.P. Elevated sucrose-phosphate synthase activity in transgenic tobacco sustains photosynthesis in older leaves and alters development (2003), J. Exp. Bot., 54, 1813-1820.
[Im 2004] Im, K.H. Expression of sucrose-phosphate synthase (SPS) in non-photosynthetic tissues of maize (2004), Mol. Cells, 17, 404-409.
[Lutfiyya 2007] Lutfiyya, L.L.; Xu, N.; D’Ordine, R.L.; Morrell, J.A.; Miller, P.W.; Duff, S.M.G. Phylogenetic and expression analysis of sucrose phosphate synthase isozymes in plants (2007), J. Plant Physiol., 164, 923-933.
[Grof 2007] Grof, C.P.; Albertson, P.L.; Bursle, J.; Perroux, J.M.; Bonnett, G.D.; Manners, J.M. Sucrose-phosphate synthase, a biochemical marker of high sucrose accumulation in sugarcane (2007), Crop Sci., 47, 1530-1539.
[Qiu 2007] Qiu, Q.S.; Hardin, S.C.; Mace, J.; Brutnell, T.P.; Huber, S.C. Light and metabolic signals control the selective degradation of sucrose synthase in maize leaves during deetiolation (2007), Plant Physiol., 144, 468-478.
[Jiang 2009] Jiang, L.; Yang, L.; Zhang, H.; Guo, J.; Mazzara, M.; Van den Eede, G.; Zhang, D. International collaborative study of the endogenous reference gene, sucrose phosphate synthase (SPS), used for qualitative and quantitative analysis of genetically modified rice (2009), J. Agric. Food Chem., 57, 3525-3532.
[Aleman 2010] Aleman, L.; Ortega, J.L.; Martinez-Grimes, M.; Seger, M.; Holguin, F.O.; Uribe, D.J.; Garcia-Ibilcieta, D.; Sengupta-Gopalan, C. Nodule-enhanced expression of a sucrose phosphate synthase gene member (MsSPSA) has a role in carbon and nitrogen metabolism in the nodules of alfalfa (Medicago sativa L.) (2010), Planta, 231, 233-244.
[Verma 2011] Verma, A.K.; Upadhyay, S.K.; Verma, P.C.; Solomon, S.; Singh, S.B. Functional analysis of sucrose phosphate synthase (SPS) and sucrose synthase (SS) in sugarcane (Saccharum) cultivars (2011), Plant Biol., 13, 325-332.
[Sawitri 2016] Sawitri, W.D.; Narita, H.; Ishizaka-Ikeda, E.; Sugiharto, B.; Hase, T.; Nakagawa, A. Purification and characterization of recombinant sugarcane sucrose phosphate synthase expressed in E. coli and insect Sf9 cells: an importance of the N-terminal domain for an allosteric regulatory property (2016), J. Biochem., 159, 599-607.
[Seger 2015] Seger, M.; Gebril, S.; Tabilona, J.; Peel, A.; Sengupta-Gopalan, C. Impact of concurrent overexpression of cytosolic glutamine synthetase (GS1) and sucrose phosphate synthase (SPS) on growth and development in transgenic tobacco (2015), Planta, 241, 69-81.
[Gebril 2015] Gebril, S.; Seger, M.; Villanueva, F.M.; Ortega, J.L.; Bagga, S.; Sengupta-Gopalan, C. Transgenic alfalfa (Medicago sativa) with increased sucrose phosphate synthase activity shows enhanced growth when grown under N2-fixing conditions (2015), Planta, 242, 1009-1024.
[Sawitri 2018] Sawitri, W.D.; Afidah, S.N.; Nakagawa, A.; Hase, T.; Sugiharto, B. Identification of UDP-glucose binding site in glycosyltransferase domain of sucrose phosphate synthase from sugarcane (Saccharum officinarum) by structure-based site-directed mutagenesis (2018), Biophys. Rev., 10, 293-298 .
[Kaur 2019] Kaur, H.; Peel, A.; Acosta, K.; Gebril, S.; Ortega, J.L.; Sengupta-Gopalan, C. Comparison of alfalfa plants overexpressing glutamine synthetase with those overexpressing sucrose phosphate synthase demonstrates a signaling mechanism integrating carbon and nitrogen metabolism between the leaves and nodules (2019), Plant Direct, 3, e00115 .
[Hashida 2016] Hashida, Y.; Hirose, T.; Okamura, M.; Hibara, K.I.; Ohsugi, R.; Aoki, N. A reduction of sucrose phosphate synthase (SPS) activity affects sucrose/starch ratio in leaves but does not inhibit normal plant growth in rice (2016), Plant Sci., 253, 40-49 .
[Padhi 2019] Padhi, S.; Grimes, M.M.; Muro-Villanueva, F.; Ortega, J.L.; Sengupta-Gopalan, C. Distinct nodule and leaf functions of two different sucrose phosphate synthases in alfalfa (2019), Planta, 250, 1743-1755 .
[Anur 2020] Anur, R.M.; Mufithah, N.; Sawitri, W.D.; Sakakibara, H.; Sugiharto, B. Overexpression of sucrose phosphate synthase enhanced sucrose content and biomass production in transgenic sugarcane (2020), Plants (Basel), 9, 200 .